MNXR177940: 19-hydroxytestosterone 19-dehydrogenase

Reaction: 19-hydroxytestosterone (MNXM1104220) + Reduced-Flavoproteins (MNXM728243) + O2 (MNXM735438) = 19-oxotestosterone (MNXM3143) + Oxidized-Flavoproteins (MNXM729102) + 2 H2O (WATER)
Not balanced or not checked.
Compounds:
- 19-hydroxytestosterone (MNXM1104220; chebi:798), C19H28O3, charge 0, SMILES C[C@]12CC[C@H]3[C@@H](CCC4=CC(=O)CC[C@@]43CO)[C@@H]1CC[C@@H]2O
- Reduced-Flavoproteins (MNXM728243; seedM:cpd28070), C12H11N4O2*, charge 0, SMILES [*]N1C2=CC(C)=C(C)C=C2NC2C(=O)NC(=O)N=C21
- O2 (MNXM735438; chebi:15379), O2, charge 0, SMILES O=O
- 19-oxotestosterone (MNXM3143; chebi:75308), C19H26O3, charge 0, SMILES C[C@]12CC[C@H]3[C@@H](CCC4=CC(=O)CC[C@@]43C=O)[C@@H]1CC[C@@H]2O
- Oxidized-Flavoproteins (MNXM729102; seedM:cpd27744), C12H9N4O2*, charge 0, SMILES [*]N1C2=CC(C)=C(C)C=C2N=C2C(=O)NC(=O)N=C21
- H2O (WATER; mnx:WATER), H2O, charge 0, SMILES [H]O[H]
EC numbers: 1.14.14.1 (unspecific monooxygenase)

The same reaction in each source database:
- ModelSEED rxn26978 (19-hydroxytestosterone 19-dehydrogenase; RXN66-348.c): O2 + 19-Hydroxytestosterone + Reduced-Flavoproteins = 2 H2O + H+ + 19-Oxotestosterone + Oxidized-Flavoproteins
- ModelSEED rxn37828 (19-hydroxytestosterone 19-dehydrogenase; RXN66-348.r): O2 + 19-Hydroxytestosterone + Reduced-Flavoproteins = 2 H2O + H+ + 19-Oxotestosterone + Oxidized-Flavoproteins
